MNXR181509: alcohol dehydrogenase [NAD(P)+]

Reaction: NADH (MNXM10) + (S)-(-)-citronellal (MNXM6560) = (+)-trans-verbenol (MNXM30173) + NAD(+) (MNXM8)
Not balanced or not checked.
Compounds:
- NADH (MNXM10; chebi:57945), C21H27N7O14P2, charge -2, SMILES NC(=O)C1=CN([C@@H]2O[C@H](COP(=O)([O-])OP(=O)([O-])OC[C@H]3O[C@@H](N4C=NC5=C4N=CN=C5N)[C@H](O)[C@@H]3O)[C@@H](O)[C@H]2O)C=CC1
- (S)-(-)-citronellal (MNXM6560; chebi:368), C10H18O, charge 0, SMILES CC(C)=CCC[C@H](C)CC=O
- (+)-trans-verbenol (MNXM30173; metacycM:CPD-8833), C10H16O, charge 0, SMILES CC1=C[C@H](O)[C@@H]2C[C@H]1C2(C)C
- NAD(+) (MNXM8; chebi:57540), C21H26N7O14P2, charge -1, SMILES NC(=O)C1=CC=C[N+]([C@@H]2O[C@H](COP(=O)([O-])OP(=O)([O-])OC[C@H]3O[C@@H](N4C=NC5=C4N=CN=C5N)[C@H](O)[C@@H]3O)[C@@H](O)[C@H]2O)=C1
EC numbers: 1.1.1.71 (alcohol dehydrogenase [NAD(P)(+)])

The same reaction in each source database:
- ModelSEED rxn36183 (alcohol dehydrogenase [NAD(P)+]; ALCOHOL-DEHYDROGENASE-NADP+-RXN.c.metaexp.CPD-7986_CPD-8833_NAD_NADH; alcohol dehydrogenase [NAD(P)]; alcohol:NAD(P)+ oxidoreductase; aldehyde reductase (NADPH/NADH); retinal reductase): NAD + 3 H+ + (+)-trans-verbenol = NADH + (S)-(-)-Citronellal
